Target: HMGN2P46
Organism: Homo sapiens
Identifier: Q86SG4
Protein name: Putative Dresden prostate carcinoma protein 2

Regulation collected from pathway and interaction resources:
1. E2F4 (Transcription factor E2F4) regulates transcription of HMGN2P46 [HTRIdb; PMID 17531812]
2. FOXP3 (Forkhead box protein P3) regulates transcription of HMGN2P46 [HTRIdb; PMID 20554955]

Intercellular roles and location: intracellular